Pathway figure: Wnt Signaling Pathway Activation and Inhibition
Paper: Desmoid-Type Fibromatosis. Dorian Yarih Garcia-Ortega, et al. Cancers (Basel). 2020 Jul;12(7):1851. PMC7408653, F1
Candidate Homo sapiens genes, from OCR of the figure and alias matching: CTNNB1, GSK3B, APC
